RHEA:57856: feruloyl-CoA 6-hydroxylase

Enzyme classification: EC 1.14.11.61, feruloyl-CoA 6-hydroxylase
Equation: (E)-feruloyl-CoA + 2-oxoglutarate + O2 = (E)-6-hydroxyferuloyl-CoA + succinate + CO2
Left side:
- (E)-feruloyl-CoA [trans-feruloyl-CoA(4−)]: CHEBI:87305; formula C31H40N7O19P3S, charge -4; SMILES COc1cc(/C=C/C(=O)SCCNC(=O)CCNC(=O)[C@H](O)C(C)(C)COP(=O)([O-])OP(=O)([O-])OC[C@H]2O[C@@H](n3cnc4c(N)ncnc43)[C@H](O)[C@@H]2OP(=O)([O-])[O-])ccc1O
- 2-oxoglutarate [2-oxoglutarate(2−)]: CHEBI:16810; formula C5H4O5, charge -2; SMILES O=C([O-])CCC(=O)C(=O)[O-]
- O2 [dioxygen]: CHEBI:15379; formula O2, charge 0; SMILES O=O
Right side:
- (E)-6-hydroxyferuloyl-CoA [trans-6-hydroxyferuloyl-CoA(4−)]: CHEBI:142390; formula C31H40N7O20P3S, charge -4; SMILES COc1cc(/C=C/C(=O)SCCNC(=O)CCNC(=O)C(O)C(C)(C)COP(=O)([O-])OP(=O)([O-])OC[C@H]2O[C@@H](n3cnc4c(N)ncnc43)[C@H](O)[C@@H]2OP(=O)([O-])[O-])c(O)cc1O
- succinate [succinate(2−)]: CHEBI:30031; formula C4H4O4, charge -2; SMILES O=C([O-])CCC(=O)[O-]
- CO2 [carbon dioxide]: CHEBI:16526; formula CO2, charge 0; SMILES O=C=O
Reaction SMILES (left to right): COC1=C(O)C=CC(/C=C/C(=O)SCCNC(=O)CCNC(=O)[C@H](O)C(C)(C)COP(=O)([O-])OP(=O)([O-])OC[C@H]2O[C@@H](N3C=NC4=C3N=CN=C4N)[C@H](O)[C@@H]2OP(=O)([O-])[O-])=C1.O=C([O-])CCC(=O)C(=O)[O-].O=O>>COC1=CC(/C=C/C(=O)SCCNC(=O)CCNC(=O)C(O)C(C)(C)COP(=O)([O-])OP(=O)([O-])OC[C@H]2O[C@@H](N3C=NC4=C3N=CN=C4N)[C@H](O)[C@@H]2OP(=O)([O-])[O-])=C(O)C=C1O.O=C([O-])CCC(=O)[O-].O=C=O
Status: approved, chemically balanced.
Cross-references: MetaCyc RXN-12349

Enzymes curated in Swiss-Prot (11 proteins, 3 organisms):
- Arabidopsis thaliana (Mouse-ear cress): F6'H2, Feruloyl CoA ortho-hydroxylase 2 (Q9C899; experimental; PMID:18547395); F6'H1, Feruloyl CoA ortho-hydroxylase 1 (Q9LHN8; experimental; PMID:18547395)
- Ipomoea batatas (Sweet potato) (Convolvulus batatas): F6H1-1, Feruloyl CoA ortho-hydroxylase F6H1-1 (G9M9M0; by similarity); F6H1-2, Feruloyl CoA ortho-hydroxylase F6H1-2 (G9M9M1; experimental; PMID:22169019); F6H1-3, Feruloyl CoA ortho-hydroxylase F6H1-3 (G9M9M2; experimental; PMID:22169019); F6H2-2-1, Bi-functional coumaroyl CoA and feruloyl CoA ortho-hydroxylase F6H2-2-1 (G9M9M3; experimental; PMID:22169019); F6H2-1-1, Bi-functional coumaroyl CoA and feruloyl CoA ortho-hydroxylase F6H2-1-1 (G9M9M4; experimental; PMID:22169019); F6H2-1-8, Bi-functional coumaroyl CoA and feruloyl CoA ortho-hydroxylase F6H2-1-8 (G9M9M5; experimental; PMID:22169019)
- Ruta graveolens (Common rue): DIOX1, Bi-functional coumaroyl CoA and feruloyl CoA ortho-hydroxylase Diox1 (A0A023GS28; by similarity); DIOX2, Bi-functional coumaroyl CoA and feruloyl CoA ortho-hydroxylase Diox2 (A0A023GS29; by similarity); DIOX4, Bi-functional coumaroyl CoA and feruloyl CoA ortho-hydroxylase Diox4 (W5QJZ5; experimental; PMID:22168819)

Literature: PMID:18547395, PMID:25993561
